Organism: Homo sapiens
Modification: cleavage

Substrates and sites (the sources may list a subunit or partner of the modifying enzyme):
- ACAN: Gln373 [HPRD; PMID 11854269]; Glu392 [SIGNOR; PMID 9202061]

Enzyme: ADAMTS5
Protein name: A disintegrin and metalloproteinase with thrombospondin motifs 5